SEED subsystem: Ubiquinone Menaquinone-cytochrome c reductase complexes

Functional roles, each with the reactions it catalyses.

Menaquinone-cytochrome C oxidoreductase, cytochrome C subunit
  H+ [inside] + 2 Cytochrome c3+ [inside] + mql7 [inside] <=> 3 H+ [outside] + 2 Cytochrome c2+ [inside] + Menaquinone 7 [inside] (rxn10044)
Menaquinone-cytochrome C reductase iron-sulfur subunit
  H+ [inside] + 2 Cytochrome c3+ [inside] + mql7 [inside] <=> 3 H+ [outside] + 2 Cytochrome c2+ [inside] + Menaquinone 7 [inside] (rxn10044)
Menaquinone-cytochrome c reductase, cytochrome B subunit
  H+ [inside] + 2 Cytochrome c3+ [inside] + mql7 [inside] <=> 3 H+ [outside] + 2 Cytochrome c2+ [inside] + Menaquinone 7 [inside] (rxn10044)
Ubiquinol--cytochrome c reductase, cytochrome B subunit (EC 1.10.2.2)
  0.5 O2 [inside] + 2.5 H+ [inside] + Ubiquinol-8 [inside] => H2O [inside] + 2.5 H+ [outside] + Ubiquinone-8 [inside] (rxn10113)
  0.5 O2 [inside] + 2 H+ [inside] + Menaquinol 8 [inside] => H2O [inside] + 2 H+ [outside] + Menaquinone 8 [inside] (rxn10806)
Ubiquinol-cytochrome C reductase complex 11 kDa protein, mitochondrial precursor (EC 1.10.2.2)
  0.5 O2 [inside] + 2.5 H+ [inside] + Ubiquinol-8 [inside] => H2O [inside] + 2.5 H+ [outside] + Ubiquinone-8 [inside] (rxn10113)
  0.5 O2 [inside] + 2 H+ [inside] + Menaquinol 8 [inside] => H2O [inside] + 2 H+ [outside] + Menaquinone 8 [inside] (rxn10806)
Ubiquinol-cytochrome C reductase complex 14 kDa protein (EC 1.10.2.2)
  0.5 O2 [inside] + 2.5 H+ [inside] + Ubiquinol-8 [inside] => H2O [inside] + 2.5 H+ [outside] + Ubiquinone-8 [inside] (rxn10113)
  0.5 O2 [inside] + 2 H+ [inside] + Menaquinol 8 [inside] => H2O [inside] + 2 H+ [outside] + Menaquinone 8 [inside] (rxn10806)
Ubiquinol-cytochrome C reductase complex 6.3 kDa protein (EC 1.10.2.2)
  0.5 O2 [inside] + 2.5 H+ [inside] + Ubiquinol-8 [inside] => H2O [inside] + 2.5 H+ [outside] + Ubiquinone-8 [inside] (rxn10113)
  0.5 O2 [inside] + 2 H+ [inside] + Menaquinol 8 [inside] => H2O [inside] + 2 H+ [outside] + Menaquinone 8 [inside] (rxn10806)
Ubiquinol-cytochrome C reductase complex 6.4 kDa protein (EC 1.10.2.2)
  0.5 O2 [inside] + 2.5 H+ [inside] + Ubiquinol-8 [inside] => H2O [inside] + 2.5 H+ [outside] + Ubiquinone-8 [inside] (rxn10113)
  0.5 O2 [inside] + 2 H+ [inside] + Menaquinol 8 [inside] => H2O [inside] + 2 H+ [outside] + Menaquinone 8 [inside] (rxn10806)
Ubiquinol-cytochrome C reductase complex 7.2 kDa protein (EC 1.10.2.2)
  0.5 O2 [inside] + 2.5 H+ [inside] + Ubiquinol-8 [inside] => H2O [inside] + 2.5 H+ [outside] + Ubiquinone-8 [inside] (rxn10113)
  0.5 O2 [inside] + 2 H+ [inside] + Menaquinol 8 [inside] => H2O [inside] + 2 H+ [outside] + Menaquinone 8 [inside] (rxn10806)
Ubiquinol-cytochrome C reductase complex 8.5 kDa protein (EC 1.10.2.2)
  0.5 O2 [inside] + 2.5 H+ [inside] + Ubiquinol-8 [inside] => H2O [inside] + 2.5 H+ [outside] + Ubiquinone-8 [inside] (rxn10113)
  0.5 O2 [inside] + 2 H+ [inside] + Menaquinol 8 [inside] => H2O [inside] + 2 H+ [outside] + Menaquinone 8 [inside] (rxn10806)
Ubiquinol-cytochrome C reductase complex core protein I, mitochondrial precursor (EC 1.10.2.2)
  0.5 O2 [inside] + 2.5 H+ [inside] + Ubiquinol-8 [inside] => H2O [inside] + 2.5 H+ [outside] + Ubiquinone-8 [inside] (rxn10113)
  0.5 O2 [inside] + 2 H+ [inside] + Menaquinol 8 [inside] => H2O [inside] + 2 H+ [outside] + Menaquinone 8 [inside] (rxn10806)
Ubiquinol-cytochrome C reductase iron-sulfur subunit (EC 1.10.2.2)
  0.5 O2 [inside] + 2.5 H+ [inside] + Ubiquinol-8 [inside] => H2O [inside] + 2.5 H+ [outside] + Ubiquinone-8 [inside] (rxn10113)
  0.5 O2 [inside] + 2 H+ [inside] + Menaquinol 8 [inside] => H2O [inside] + 2 H+ [outside] + Menaquinone 8 [inside] (rxn10806)
Ubiquinol-cytochrome-c reductase complex core protein 2, mitochondrial precursor (EC 1.10.2.2)
  0.5 O2 [inside] + 2.5 H+ [inside] + Ubiquinol-8 [inside] => H2O [inside] + 2.5 H+ [outside] + Ubiquinone-8 [inside] (rxn10113)
  0.5 O2 [inside] + 2 H+ [inside] + Menaquinol 8 [inside] => H2O [inside] + 2 H+ [outside] + Menaquinone 8 [inside] (rxn10806)

Class: Respiration > Electron accepting reactions